Reactions and enzymes of one metabolic pathway
1. octadecanal + O2 + 2 NADPH + 2 H+ = heptadecane + formate + H2O + 2 NADP+
   enzyme: aldehyde oxygenase (deformylating) (EC 4.1.99.5) [Arabidopsis thaliana CER1, CER3]
   note: natural substrates
   ids: KEGG R03728; MetaCyc OCTADECANAL-DECARBONYLASE-RXN; BRENDA BR48325
2. ATP + stearic acid + [acyl-carrier protein] = AMP + diphosphate + stearoyl-[acyl-carrier protein]
   enzyme: long-chain-fatty-acid-[acyl-carrier-protein] ligase (EC 6.2.1.20) [Escherichia coli K-12 aas; Arabidopsis thaliana AAE15]
   note: Not identical with |FRAME: RXN-7904 "EC 6.2.1.3 long-chain-fatty-acid—CoA ligase"|.; natural substrates, generic, protein
   ids: MetaCyc RXN-13268; BRENDA BS214
3. stearoyl-[acyl-carrier protein] + NADPH + H+ = stearylaldehyde + an [acyl-carrier protein] + NADP+
   enzyme: long-chain acyl-[acyl-carrier-protein] reductase (EC 1.2.1.80)
   note: natural substrates, generic, protein
   ids: MetaCyc RXN-11707; BRENDA BS439913
4. stearoyl-[acyl-carrier protein] + NADH + H+ = stearylaldehyde + an [acyl-carrier protein] + NAD+
   enzyme: long-chain acyl-[acyl-carrier-protein] reductase (EC 1.2.1.80)
   note: natural substrates, generic, protein
   ids: MetaCyc RXN-11707_WOP; BRENDA BS439913_WOP
Gene names in square brackets are Swiss-Prot proteins with that EC number.

Pathway: heptadecane biosynthesis (MetaCyc pathway; reactions matched in BKMS-react)